Api5 (MGI:MGI:1888993)
GO-CAM causal activity model. Organism: Mus musculus.

Annotated activities:
- Api5 acts causally upstream of or within negative regulation of fibroblast apoptotic process [direct assay: PMID 9307294]
Other statements:
- Api5 (part of spliceosomal complex) [direct assay: PMID 11555636]